PORCN (porcupine homolog (Drosophila))
Signalling relations curated in SPIKE. Organism: Homo sapiens.

- Downstream: PORCN activates (+) WNT. Extracted automatically from Kegg XML filespath:hsa04310 [Grzeschik 2007, PMID 17546031] [Clements 2009, PMID 19681149]